Behcet disease
KEGG disease H01476
Also called: Behcet syndrome
Category: Immune system disease; Skin disease

Behcet disease is a multisystemic inflammatory disease characterized by relapsing episodes of oral aphthous ulcers, genital ulcers, other skin lesions, and uveitis. It can also involve visceral organs such as the gastrointestinal tract, pulmonary, musculoskeletal, cardiovascular and neurological systems. This disease is more common in countries along the ancient Silk Road, including Asia, Middle East, and Mediterranean. Although the etiology is still unknown, this disease is believed to be triggered by environmental factors such as microbial agents in individuals with a particular genetic background. The positive association of HLA-B51 was identified more than four decades ago, and has been confirmed in multiple populations. Recent genome-wide association study identifies variants in the MHC class I, IL10, and IL23R-IL12RB2 regions associated with Behcet disease.

Drugs:
* Apremilast

Classification:
* Human diseases in ICD-11 classification > 04 Diseases of the immune system > Autoinflammatory disorders > 4A62  Behçet disease

Cross-references:
* ICD-11: 4A62
* MeSH: D001528
* OMIM: 109650

References:
* Bonfioli AA and Orefice F. Behcet's disease. Semin Ophthalmol 20:199-206 (2005) doi:10.1080/08820530500231953
* Demirseren DD et al. HLA-B51 subtypes in Turkish patients with Behcet's disease and their correlation with clinical manifestations. Genet Mol Res 13:4788-96 (2014) doi:10.4238/2014.July.2.8
* Takeuchi M et al. The immunogenetics of Behcet's disease: A comprehensive review. J Autoimmun 64:137-48 (2015) doi:10.1016/j.jaut.2015.08.013
